Organism: Mus musculus
Source: miRTarBase
Content: experimentally tested microRNA to target interactions; genes are those of the organism named

Weak evidence from HITS-CLIP聽, PMID 24038734 (1):
Igfbp4

microRNA: hsa-miR-6802-5p
